Reaction: 2-oxoglutarate + H(+) + D-glutamate = CO2 + succinate semialdehyde + L-glutamate
Mass and charge balanced.

The same reaction in each source database:
- SABIO-RK: 2-Oxoglutarate + D-Glutamate = L-Glutamate + CO2 + Succinate semialdehyde

Names: 4-aminobutyrate--2-oxoglutarate transaminase
EC numbers: 2.6.1.19 (4-aminobutyrate--2-oxoglutarate transaminase)
Source identifiers: SABIO-RK 7100
MetaNetX MNXR133189
